A drug

Properties
- Formula: C10H7F3O4
- Exact mass: 248.0296
- Mol weight: 248.1554

Efficacy
- Platelet aggregation inhibitor, COX-1 inhibitor

Targets
- PTGS1 (COX1)

Pathways of the targets
- Arachidonic acid metabolism (hsa00590)

Class
- Blood modifier agent
- DG01950  Antithrombotic agent
- DG01712  Antiplatelet agent

The drug described above: Triflusal (INN)
KEGG drug D07142

Classification
- Anatomical Therapeutic Chemical (ATC) classification > B BLOOD AND BLOOD FORMING ORGANS > B01 ANTITHROMBOTIC AGENTS > B01A ANTITHROMBOTIC AGENTS > B01AC Platelet aggregation inhibitors excl. heparin > B01AC18 Triflusal
- Drug groups > Blood modifier agent > DG01950  Antithrombotic agent > DG01712  Antiplatelet agent
- Target-based classification of drugs > Enzymes > Oxidoreductases (EC1) > Prostaglandin synthase > PTGS1 (COX1)

Comment
- Salicylic acid derivative
- ATC code: B01AC18

Cross-references
- CAS: 322-79-2
- PubChem: 51091481
- LigandBox: D07142
- NIKKAJI: J5.672C
